Prkca, protein kinase C, alpha (Rattus norvegicus)
==================================================

Lipid-related gene in the LIPID MAPS Proteome Database (LMP012425). Gene ID 24680.

Synonyms: Pkca;
Alternate names: protein kinase C alpha type; PKC-A; PKC-alpha;
Map Location: 10q32.1
Summary: displays Ca+2 dependent protein kinase activity [RGD, Feb 2006]
Catalytic Activity: ATP + a protein = ADP + a phosphoprotein.
Cofactor: Name=Ca(2+); Xref=ChEBI:CHEBI:29108; Evidence={ECO:0000250}; Note=Binds 3 Ca(2+) ions per subunit. The ions are bound to the C2 domain. {ECO:0000250};
Enzyme Regulation: Classical (or conventional) PKCs (PRKCA, PRKCB and PRKCG) are activated by calcium and diacylglycerol (DAG) in the presence of phosphatidylserine. Three specific sites; Thr-497 (activation loop of the kinase domain), Thr-638 (turn motif) and Ser-657 (hydrophobic region), need to be phosphorylated for its full activation.
Function: Calcium-activated, phospholipid- and diacylglycerol (DAG)-dependent serine/threonine-protein kinase that is involved in positive and negative regulation of cell proliferation, apoptosis, differentiation, migration and adhesion, cardiac hypertrophy, angiogenesis, platelet function and inflammation, by directly phosphorylating targets such as RAF1, BCL2, CSPG4, TNNT2/CTNT, or activating signaling cascades involving MAPK1/3 (ERK1/2) and RAP1GAP. Depending on the cell type, is involved in cell proliferation and cell growth arrest by positive and negative regulation of the cell cycle. Can promote cell growth by phosphorylating and activating RAF1, which mediates the activation of the MAPK/ERK signaling cascade, and/or by up-regulating CDKN1A, which facilitates active cyclin-dependent kinase (CDK) complex formation. In cells stimulated by the phorbol ester PMA, can trigger a cell cycle arrest program which is associated with the accumulation of the hyper-phosphorylated growth-suppressive form of RB1 and induction of the CDK inhibitors CDKN1A and CDKN1B. Depending on the cell type, exhibits anti-apoptotic function and protects cells from apoptosis by suppressing the p53/TP53-mediated activation of IGFBP3, or mediates anti-apoptotic action by phosphorylating BCL2. During macrophage differentiation induced by macrophage colony-stimulating factor (CSF1), is translocated to the nucleus and is associated with macrophage development. After wounding, translocates from focal contacts to lamellipodia and participates in the modulation of desmosomal adhesion. Plays a role in cell motility by phosphorylating CSPG4, which induces association of CSPG4 with extensive lamellipodia at the cell periphery and polarization of the cell accompanied by increases in cell motility. Negatively regulates myocardial contractility and positively regulates angiogenesis, platelet aggregation and thrombus formation in arteries. Mediates hypertrophic growth of neonatal cardiomyocytes, in part through a MAPK1/3 (ERK1/2)- dependent signaling pathway, and upon PMA treatment, is required to induce cardiomyocyte hypertrophy up to heart failure and death, by increasing protein synthesis, protein-DNA ratio and cell surface area. Regulates cardiomyocyte function by phosphorylating cardiac troponin T (TNNT2/CTNT), which induces significant reduction in actomyosin ATPase activity, myofilament calcium sensitivity and myocardial contractility. In angiogenesis, is required for full endothelial cell migration, adhesion to vitronectin (VTN), and vascular endothelial growth factor A (VEGFA)-dependent regulation of kinase activation and vascular tube formation. Involved in the stabilization of VEGFA mRNA at post-transcriptional level and mediates VEGFA-induced cell proliferation. In the regulation of calcium-induced platelet aggregation, mediates signals from the CD36/GP4 receptor for granule release, and activates the integrin heterodimer ITGA2B- ITGB3 through the RAP1GAP pathway for adhesion. During response to lipopolysaccharides (LPS), may regulate selective LPS-induced macrophage functions involved in host defense and inflammation. But in some inflammatory responses, may negatively regulate NF- kappa-B-induced genes, through IL1A-dependent induction of NF- kappa-B inhibitor alpha (NFKBIA/IKBA). Upon stimulation with 12-O- tetradecanoylphorbol-13-acetate (TPA), phosphorylates EIF4G1, which modulates EIF4G1 binding to MKNK1 and may be involved in the regulation of EIF4E phosphorylation. Phosphorylates KIT, leading to inhibition of KIT activity. Phosphorylates ATF2 which promotes cooperation between ATF2 and JUN, activating transcription. {ECO:0000269 PubMed:11076962, ECO:0000269 PubMed:11864993, ECO:0000269 PubMed:15271671, ECO:0000269 PubMed:19176525}.
Similarity: Belongs to the protein kinase superfamily. AGC Ser/Thr protein kinase family. PKC subfamily. {ECO:0000305}.
Similarity: Contains 1 AGC-kinase C-terminal domain. {ECO:0000305}.
Similarity: Contains 1 C2 domain. {ECO:0000255 PROSITE- ProRule:PRU00041}.
Similarity: Contains 1 protein kinase domain. {ECO:0000255 PROSITE-ProRule:PRU00159}.
Similarity: Contains 2 phorbol-ester/DAG-type zinc fingers. {ECO:0000255 PROSITE-ProRule:PRU00226}.
Subcellular Location: Cytoplasm. Cell membrane; Peripheral membrane protein. Mitochondrion membrane {ECO:0000250}; Peripheral membrane protein {ECO:0000250}. Nucleus. Note=Translocated to the nucleus upon treatment with PMA or IGF1.
Subunit: Interacts with ADAP1/CENTA1, CSPG4 and PRKCABP. Binds to SDPR in the presence of phosphatidylserine (By similarity). Interacts with PICK1 (via PDZ domain) (By similarity). Interacts with TRIM41 (By similarity). Recruited in a circadian manner into a nuclear complex which also includes BMAL1 and GNB2L1/RACK1 (By similarity). {ECO:0000250}.
KEGG pathways: Adrenergic signaling in cardiomyocytes; African trypanosomiasis; Aldosterone-regulated sodium reabsorption; Amoebiasis; Amphetamine addiction; Calcium signaling pathway; Cholinergic synapse; Circadian entrainment; Dopaminergic synapse; Endocrine and other factor-regulated calcium reabsorption; ErbB signaling pathway; Fc epsilon RI signaling pathway; Fc gamma R-mediated phagocytosis; Focal adhesion; GABAergic synapse; Gap junction; Gastric acid secretion; Glioma; Glutamatergic synapse; GnRH signaling pathway; Hepatitis B; HIF-1 signaling pathway; Inflammatory mediator regulation of TRP channels; Influenza A; Insulin secretion; Leukocyte transendothelial migration; Long-term depression; Long-term potentiation; MAPK signaling pathway; Melanogenesis; MicroRNAs in cancer; Morphine addiction; mTOR signaling pathway; Natural killer cell mediated cytotoxicity; Non-small cell lung cancer; Oxytocin signaling pathway; Pancreatic secretion; Pathways in cancer; Phosphatidylinositol signaling system; PI3K-Akt signaling pathway; Proteoglycans in cancer; Rap1 signaling pathway; Ras signaling pathway; Retrograde endocannabinoid signaling; Salivary secretion; Serotonergic synapse; Thyroid hormone signaling pathway; Thyroid hormone synthesis; Tight junction; Vascular smooth muscle contraction; VEGF signaling pathway; Wnt signaling pathway
GO function: ATP binding (IEA); calcium-dependent protein kinase C activity (IDA); protein kinase C activity (IDA); zinc ion binding (IEA)
GO process: aging (IEP); angiogenesis (IEA); apoptotic process (IEA); cell adhesion (IEA); central nervous system neuron axonogenesis (IMP); establishment of protein localization (TAS); intracellular signal transduction (IDA); learning or memory (IMP); negative regulation of glial cell apoptotic process (ISS); negative regulation of heart contraction (IMP); negative regulation of translation (IMP); peptidyl-serine phosphorylation (IDA); peptidyl-threonine phosphorylation (IDA); positive regulation of angiogenesis (ISS); positive regulation of cardiac muscle hypertrophy (IDA); positive regulation of cell adhesion (ISS); positive regulation of cell migration (ISS); positive regulation of dense core granule biogenesis (ISS); positive regulation of endothelial cell migration (ISS); positive regulation of endothelial cell proliferation (ISS); positive regulation of ERK1 and ERK2 cascade (IMP); positive regulation of exocytosis (IMP); positive regulation of lipopolysaccharide-mediated signaling pathway (ISS); positive regulation of macrophage differentiation (ISS); positive regulation of mitotic cell cycle (ISS); positive regulation of smooth muscle cell proliferation (IMP); positive regulation of synapse assembly (IMP); protein autophosphorylation (IDA); protein phosphorylation (IDA); regulation of platelet aggregation (ISS); regulation of receptor-mediated endocytosis (IMP); response to antibiotic (IEP); response to corticosterone (IEP); response to estradiol (IMP); response to ethanol (IMP); response to mechanical stimulus (IEP); response to organic cyclic compound (IEP); response to peptide hormone (IEP); response to reactive oxygen species (IMP); response to toxic substance (IEP)
GO component: cytoplasm (ISS); cytosol (IDA); membrane raft (IDA); mitochondrion (IDA); neuron projection (IDA); nucleus (IEA); perinuclear region of cytoplasm (IDA); plasma membrane (IDA); protein complex (IDA)
Domains: AGC-kinase, C-terminal; C2 domain; Diacylglycerol/phorbol-ester binding; Protein kinase C, alpha/beta/gamma types; Protein kinase C-like, phorbol ester/diacylglycerol-binding domain; Protein kinase domain; Protein kinase, ATP binding site; Protein kinase, C-terminal; Protein kinase-like domain; Serine/threonine-protein kinase, active site; Serine/threonine/dual specificity protein kinase, catalytic domain